HIVEP1 (human immunodeficiency virus type I enhancer binding protein 1)
Signalling relations curated in SPIKE. Organism: Homo sapiens.

- Interacts with: SMAD3 (IP) [PMID 15231748, 16713569]; MAPK14 (Y2H) [PMID 20936779]; EMG1 (Y2H) [PMID 16169070, 17145710]; RAB1A (IP) [PMID 16169070, 16713569]; APTX (IP) [PMID 16713569]; VCL (IP) [PMID 16713569]; ATXN1 (IP) [PMID 16713569]